EC 1.8.7.2: ferredoxin:thioredoxin reductase (BRENDA) (part 1 of 2)
Reaction: 2 reduced ferredoxin + thioredoxin disulfide = 2 oxidized ferredoxin + thioredoxin + 2 H+
Class: Oxidoreductases > Acting on a sulfur group of donors > With an iron-sulfur protein as acceptor
Synonyms: Fd:TRX reductase, FdR, ferredoxin disulfide reductase, FTR, FTRc, Ma_1659, protein modulase

Protein in Spinacia oleracea: studied in [Droux 1987, Staples 1996, Staples 1998, Salamon 1995, Hirasawa 1988, Iwadate 1994, Jameson 2003, Gaymard 2000]; FTRC (P41348) (FTRC (P41348): B-subunit) [Chow 1995]; FTRV (P38365) (variable subunit) [Manieri 2003]; FTRV (P38365) [Okegawa 2016]
Substrates and products in Spinacia oleracea: FTR accepts reducing equivalents from photoreduced ferredoxin and transfers them stoichiometrically to the disulfide form of thioredoxin m. The reduced thioredoxin m, in turn, reduces NADP-malate dehydrogenase, thereby converting it from an inactive disulfide to an active thiol form [Droux 1987]; the catalytic mechanism involves S-based cluster chemistry to facilitate electron transfer to the active-site disulfide resulting in covalent attachment of the electron-transfer cysteine and generation of the free interchange cysteine that is required for the thiol-disulfide interchange reaction with thioredoxin [Staples 1998]; midpoint potential of the active site disulfide/dithiol couple is -230 mV [Salamon 1995]; reduced ferredoxin + thioredoxin disulfide -> 2 oxidized ferredoxin + thioredoxin + 2 H+ [Hirasawa 1988]; reduced ferredoxin + thioredoxin disulfide <=> oxidized ferredoxin + thioredoxin + H+ [Hirasawa 1988]; oxidized ferredoxin + thioredoxin f + H+ -> reduced ferredoxin + thioredoxin f disulfide [Okegawa 2016]; oxidized ferredoxin + thioredoxin m + H+ -> reduced ferredoxin + thioredoxin m disulfide [Okegawa 2016]
Cofactors in Spinacia oleracea: 4Fe-4S-center (presence of an S = 0 [4Fe-4S]2+ cluster with complete cysteinyl-S coordination that cannot be reduced at potentials down to -650 mV, but can be oxidized by ferricyanide to an S = 1/2 [4Fe-4S]3+ state. The midpoint potential for the [4Fe-4S]3+/2+ couple is estimated to be +420 mV versus NHE. Results argue against a role for the cluster in mediating electron transport from ferredoxin to the active-site disulfide and suggest an alternative role for the cluster in stabilizing the one-electron-reduced intermediate. A mechanistic scheme is proposed involving sequential one-electron redox processes with the role of the [4Fe-4S]2+ cluster being to stabilize the thiyl radical formed by the initial one-electron reduction of the active-site disulfide) [Staples 1996]; 4Fe-4S-center (presence of a [Fe4S4]3+ cluster that is coordinated by five cysteinates with little unpaired spin density delocalized onto the cluster-associated cysteine of the active-site disulfide. While the ligation site of the fifth cysteine remains undefined, the best candidate is a cluster bridging sulfide) [Staples 1998]; 4Fe-4S-center (midpoint potential value of + 340 mV. The midpoint potential value shifts slightly, to + 380 mV, in the N-ethylmaleimide-treated enzyme) [Salamon 1995]; Ferredoxin (ferredoxin-thioredoxin reductase forms an electrostatically stabilized 1:1 complex with ferredoxin. Chemical modification of three or four carboxyl groups on ferredoxin has little effect on its interaction with ferredoxin-thioredoxin reductase. The ferredoxin domain that binds ferredoxin-thioredoxin reductase is not completely identical to that involved in binding other ferredoxin-dependent enzymes) [Hirasawa 1988]; 4Fe-4S-center (residues Cys52, Cys71, Cys73, and Cys82 bind the Fe-S cluster) [Chow 1995]; 4Fe-4S-center (presence of a unique iron site in the [4Fe-4S] cluster. Site-specific cluster chemistry, involving the formation of a five-coordinate Fe site with two cysteinate ligands, occurs during catalytic cycling of FTR) [Jameson 2003]; Ferredoxin [Okegawa 2016]; [4Fe-4S]-center [Okegawa 2016]
Metals and ions in Spinacia oleracea: Fe2+ (nature, properties, and function of the Fe-S cluster in spinach FTR, overview. [4Fe-4S]2+ cluster covalently attached through a cluster sulfide to a cysteine-based thiyl radical formed on one of the active-site thiols, and at least partial cluster oxidation to the [4Fe-4S]3+ state. Proposed canonical structures for the Fe-S cluster in N-ethylmaleimide-modified spinach FTR, overview. Detailed spectroscopic analysis) [Staples 1996]; Iron (presence of an S = 0 [4Fe-4S]2+ cluster with complete cysteinyl-S coordination that cannot be reduced at potentials down to -650 mV, but can be oxidized by ferricyanide to an S = 1/2 [4Fe-4S]3+ state. The midpoint potential for the [4Fe-4S]3+/2+ couple is estimated to be +420 mV versus NHE. Results argue against a role for the cluster in mediating electron transport from ferredoxin to the active-site disulfide and suggest an alternative role for the cluster in stabilizing the one-electron-reduced intermediate. A mechanistic scheme is proposed involving sequential one-electron redox processes with the role of the [4Fe-4S]2+ cluster being to stabilize the thiyl radical formed by the initial one-electron reduction of the active-site disulfide) [Staples 1996]; Fe2+ (ferredoxin:thioredoxin reductase is a [4Fe-4S] protein) [Chow 1995]
Inhibitors (-) in Spinacia oleracea: N-ethylmaleimide (spinach ferredoxin:thioredoxin reductase reduced with stoichiometric amounts of reduced benzyl viologen or frozen under turnover conditions in the presence of thioredoxin exhibits a slowly relaxing S = 1/2 resonance identical to that of a modified form of the enzyme in which one of the cysteines of the active-site disulfide is alkylated with N-ethylmaleimide. N-ethylmaleimide-TR is a stable analogue of a one-electron-reduced enzymatic intermediate) [Staples 1998]; N-ethylmaleimide (the midpoint potential value of the high-potential redox center shifts from 340 mV to + 380 mV, in the N-ethylmaleimide-treated enzyme. Treatment of the enzyme with N-ethylmaleimide eliminates the component with the - 230 mV midpoint potential) [Salamon 1995]
KM in Spinacia oleracea: 1.7 mM for reduced ferredoxin (native ferredoxin, pH 7.9) [Hirasawa 1988]; 1.8 mM for reduced ferredoxin (ferredoxin modified by treatment with glycine ethyl ester in the presence of 1-ethyl-3-(3-dimethylaminopropyl)-carbodiimide, pH 7.9) [Hirasawa 1988]
Function in Spinacia oleracea: physiological function (ferredoxin-thioredoxin reductase is the first member of a thiol chain that links light to enzyme regulation. FTR possesses a catalytically active dithiol group localized on the 13 kDa subunit, that occurs in all species investigated and accepts reducing equivalents from photoreduced ferredoxin and transfers them stoichiometrically to the disulfide form of thioredoxin m. The reduced thioredoxin m, in turn, reduces NADP-malate dehydrogenase, thereby converting it from an inactive disulfide to an active thiol form) [Droux 1987]; role for Fe-S clusters in the enzyme mechanism involving both the stabilization of a thiyl radical intermediate and cluster site-specific chemistry involving a bridging sulfide [Staples 1996]; physiological function (ferredoxin:thioredoxin reductase is the key enzyme of the ferredoxid-thioredoxin system, and is involved in the light regulation of carbon metabolism in oxygenic photosynthesis catalyzing the reduction of thioredoxins with light-generated electrons) [Chow 1995]
Localisation in Spinacia oleracea: chloroplast [Staples 1996, Staples 1998, Chow 1995]; thylakoid [Hirasawa 1988]
Source tissue in Spinacia oleracea: leaf [Droux 1987, Staples 1996, Staples 1998, Hirasawa 1988]
Post-translational modification in Spinacia oleracea: presence of a N-terminal extension in subunit A [Iwadate 1994]
Variants in Spinacia oleracea: labeling of cysteinyl residues in the active site by alkylation and spectroscopic analysis, overview [Staples 1996]; modification of the redox-active disulfide in the active site and of other cysteinyl residues, FTR is incubated for 20 rnin at 25°C with 2 mM N-ethylmaleimide or [l4C]N-ethylmaleimide in 100 mM sodium phosphate, pH 7.0, for the modification of the accessible cysteines and additionally in the presence of 2% SDS for the inaccessible cysteines [Chow 1995]; C27S (mutation in truncated, stabilized FTR mutant lacking 24 N-terminal amino acids. Mutant C27S is perfectly capable of activating FBPase and shows a thioredoxin f-concentration dependency comparable to the FTR truncation mutant) [Manieri 2003]; C84S (mutation in truncated, stabilized FTR mutant lacking 24 N-terminal amino acids. Mutant C84S is produced at about the same level as the WT protein, it is extremely labile and disintegrates very rapidly during the first steps of purifiation) [Manieri 2003]; construction two N-terminal truncation mutants by removing 16 or 24 residues from the variable subunit. The mutant proteins are readily expressed and show half-saturation values for ferredoxin and thioredoxin f comparable to wild-type. Truncation increases significantly their stability [Manieri 2003]; dicistronic construct for the heterologous expression in Escherichia coli. The coding sequences for the two mature subunits have been inserted in tandem into the expression vector. The dicistronic construct is correctly translated yielding soluble, perfectly functional FTR. The recombinant enzyme is composed of both subunits, contains the correctly inserted FeS cluster and is indistinguishable from the enzyme isolated from leaves in its capacity to activate chloroplast fructose-1,6-bisphosphatase [Gaymard 2000]
Subunits in Spinacia oleracea: x * ? + x * 12669, subunit A, without a known catalytic function, calculated [Iwadate 1994]; amino acid sequence of subunit A [Iwadate 1994]; x * ? + x * 12959, catalytic subunit, calculated [Chow 1995]; dimer (alpha/beta, peptide mapping for localization of labeled cysteinyl residues, overview) [Chow 1995]; amino acid sequence of the catalytic subunit. Six of the eight cysteine residues are clustered as Cys-Pro-Cys and Cys-His-Cys groups. Cysl9 and Cys27 are free cysteines with no catalytic function, Cys54 and Cys84 constitute the redox-active disulfide bridge of the active site, and the remaining four, Cys52, Cys71, Cys73, and Cys82 bind the Fe-S cluster [Chow 1995]; heterodimer (1 * 16000 + 1 * 14000, SDS-PAGE) [Okegawa 2016]
Molecular weight in Spinacia oleracea: 12669 Da (x * ? + x * 12669, subunit A, without a known catalytic function, calculated) [Iwadate 1994]; 12959 Da (x * ? + x * 12959, catalytic subunit, calculated) [Chow 1995]; 31000 Da (gel filtration, recombinant protein complex) [Gaymard 2000]
pI in Spinacia oleracea: 5.4 (subunit A, calculated) [Iwadate 1994]; 5.3 (catalytic subunit, calculated) [Chow 1995]
Crystal structure in Spinacia oleracea: Mössbauer spectroscopy study of both the as-purified and N-ethylmaleimide-modified forms of FTR demonstrate the presence of a unique iron site in the [4Fe-4S] cluster and suggest that site-specific cluster chemistry, involving the formation of a five-coordinate Fe site with two cysteinate ligands, occurs during catalytic cycling of FTR [Jameson 2003]
Cloning in Spinacia oleracea: expression in Escherichia coli [Gaymard 2000]; expressed in Escherichia coli BL21(DE3) cells [Okegawa 2016]
Purification in Spinacia oleracea: native enzyme from leaves [Staples 1996]; Toyopearl DEAE-650M column chromatography, Toyopearl butyl-650M column chromatography and hydroxyapatite chromatography [Okegawa 2016]
Application in Spinacia oleracea: synthesis (dicistronic construct for the heterologous expression in Escherichia coli. The coding sequences for the two mature subunits have been inserted in tandem into the expression vector. The dicistronic construct is correctly translated yielding soluble, perfectly functional FTR. The recombinant enzyme is composed of both subunits, contains the correctly inserted FeS cluster and is indistinguishable from the enzyme isolated from leaves in its capacity to activate chloroplast fructose-1,6-bisphosphatase) [Gaymard 2000]
Names used in Spinacia oleracea: FTR [Droux 1987, Staples 1996, Chow 1995, Okegawa 2016]

Protein in Arabidopsis thaliana: studied in [Keryer 2004, Yoshida 2017, Wang 2014]; FTRC (Q9SJ89) [Cejudo 2021, Juniar 2020]
Natural substrates and products in Arabidopsis thaliana: oxidized ferredoxin + thioredoxin z + H+ -> reduced ferredoxin + thioredoxin z disulfide [Wang 2014]; 2 reduced ferredoxin + thioredoxin disulfide -> 2 oxidized ferredoxin + thioredoxin + 2 H+ [Cejudo 2021, Juniar 2020]
Substrates and products in Arabidopsis thaliana: oxidized ferredoxin + thioredoxin-f1 + H+ -> reduced ferredoxin + thioredoxin-f1 disulfide [Yoshida 2017]; oxidized ferredoxin + thioredoxin-f2 + H+ -> reduced ferredoxin + thioredoxin-f2 disulfide [Yoshida 2017]; oxidized ferredoxin + thioredoxin-m1 + H+ -> reduced ferredoxin + thioredoxin-m1 disulfide [Yoshida 2017]; oxidized ferredoxin + thioredoxin-m2 + H+ -> reduced ferredoxin + thioredoxin-m2 disulfide [Yoshida 2017]; oxidized ferredoxin + thioredoxin-m3 + H+ -> reduced ferredoxin + thioredoxin-m3 disulfide [Yoshida 2017]; oxidized ferredoxin + thioredoxin-m4 + H+ -> reduced ferredoxin + thioredoxin-m4 disulfide [Yoshida 2017]; oxidized ferredoxin + thioredoxin-x + H+ -> reduced ferredoxin + thioredoxin-x disulfide [Yoshida 2017]; oxidized ferredoxin + thioredoxin-y1 + H+ -> reduced ferredoxin + thioredoxin-y1 disulfide [Yoshida 2017]; oxidized ferredoxin + thioredoxin-y2 + H+ -> reduced ferredoxin + thioredoxin-y2 disulfide [Yoshida 2017]; oxidized ferredoxin + thioredoxin-z + H+ -> reduced ferredoxin + thioredoxin-z disulfide [Yoshida 2017]; typical chloroplast thioredoxins (TRXs) include those of types m (four isoforms), f (two isoforms), y (two isoforms), x, and z. The redox regulation of enzymes of the Calvin-Benson cycle (CBC) and show the relevance of f-type TRXs in the light-dependent regulation of carbon fixation [Cejudo 2021]; 10 thioredoxin (Trx) isoforms in Arabidopsis thaliana can be clustered into three classes based on the kinetics of the ferredoxin-thioredoxin reductase (FTR)-dependent reduction (high-, middle-, and low-efficiency classes). Analysis of interaction between FTR and Trxs in the complex, structure analyses, detailed overview [Juniar 2020]
Cofactors in Arabidopsis thaliana: Ferredoxin [Yoshida 2017, Wang 2014, Cejudo 2021, Juniar 2020]; [4Fe-4S]-center [Yoshida 2017]
Function in Arabidopsis thaliana: physiological function (study on mutant lines in which one of two genes encoding FTRA variable subunit is disrupted by T-DNA insertion. In FTRA1mutants, the absence of the corresponding transcript is not compensated by the increase in the level of FTRA2 mRNA. Mutant plants exhibit phenotypic perturbations when compared with wild-type plants. Disruptants are significantly more sensitive to oxidative stress as imposed under high light or in the presence of paraquat. In the leaves of mutants placed under normal culture conditions, NADP-dependent malate dehydrogenase activation rate is abnormally low. A partially compensating increase of the enzyme activity is found as well as a higher amount of 2-cysperoxiredoxin) [Keryer 2004]; physiological function (the enzyme is required for proper chloroplast development and is involved in the regulation of plastid gene expression. The enzyme and thopredoxin z act together in the regulation of plastid-encoded RNA polymerase function during early stages of chloroplast development) [Wang 2014]; malfunction (Arabidopsis thaliana mutants with decreased contents of the catalytic subunit of FTR (FTRc), hence with impaired fuel of electrons into the pathway, show severe chlorosis in leaf sectors near the petiole, similar to the phenotype of mutant plants with lower FTR activity. In contrast, the deficiency of individual TRXs has low effect on growth phenotype indicating functional redundancy of the different plastid TRXs, except TRX z since mutants lacking this TRX show an albino phenotype) [Cejudo 2021]; metabolism (the FDX-FTR-TRXs pathway allows the regulation of redox-sensitive chloroplast enzymes in response to light. In addition, chloroplasts contain an NADPH-dependent redox system, termed NTRC, which allows the use of NADPH in the redox network of these organelles. NTRC is required for the activity of TRXs. Genetic approaches using mutants of Arabidopsis thaliana in combination with biochemical and physiological studies show that both redox systems, NTRC and FDX-FTR-TRXs, participate in fine-tuning chloroplast performance in response to changes in light intensity. Moreover, these studies reveal the participation of 2-Cys peroxiredoxin (2-Cys PRX), a thiol-dependent peroxidase, in the control of the reducing activity of chloroplast TRXs as well as in the rapid oxidation of stromal enzymes upon darkness. Analysis of functional relationship of 2-Cys PRXs with NTRC and the FDX-FTR-TRXs redox systems for fine-tuning chloroplast performance in response to changes in light intensity and darkness, overview. NTRC and FDX-FTR-TRXs pathway are integrated by the redox balance of 2-Cys PRXs. Redox regulation is an additional layer of control of the signaling function of the chloroplast) [Cejudo 2021]
Function in Arabidopsis thaliana: physiological function (regulation of enzyme activity based on thiol-disulfide exchange is a regulatory mechanism in which the protein disulfide reductase activity of thioredoxins (TRXs) plays a central role. Plant chloroplasts are equipped with a complex set of up to 20 TRXs and TRX-like proteins, the activity of which is supported by reducing power provided by photosynthetically reduced ferredoxin (FDX) with the participation of a FDX-dependent TRX reductase (FTR). The complex redox network composed of the FDX-FTR-TRXs pathway links redox regulation to light. Therefore, the FDX-FTR-TRXs pathway allows the regulation of redox-sensitive chloroplast enzymes in response to light. Involvement of redox regulation in chloroplast retrograde signaling modulates early stages of plant development and response to environmental stress, overview. Ferredoxin, FDX, the final acceptor of the photosynthetic electron transport chain, fuels reducing equivalents to plastid thioredoxins (TRXs) with the participation of FTR) [Cejudo 2021]; metabolism (thiol-based redox regulation is a mechanism for controlling metabolic pathways in chloroplasts. Thioredoxin (Trx) possesses a pair of redox-active cysteines that activates specific enzymes in a light-dependent manner. The redox level of Trx is maintained by ferredoxin-Trx reductase (FTR) and ferredoxin (Fd), the latter being the final electron acceptor in the photosynthetic electron transport chain. In this Fd/Trx cascade, electrons are sequentially transmitted from photosystem I, via Fd, FTR, and Trx, to target enzymes such as fructose-1,6-bisphosphatase, sedoheptulose-bisphosphatase, NADP-malate dehydrogenase, or 2-Cys peroxiredoxins) [Juniar 2020]; superposition of the FTR structure with/without Trx showed no main chain structural changes upon complex formation. There is no significant conformational change for single and complexed Trx-m structures. Nonetheless, the interface of FTR:Trx complexes displayed significant variation. Comparative analysis of the three structures shows two types of intermolecular interactions: (i) common interactions shared by all three complexes and (ii) isoform-specific interactions, which might be important for fine-tuning FTR:Trx activity [Juniar 2020]; physiological function (photosynthetic electron transport occurs on the thylakoid membrane of chloroplasts. Ferredoxin (Fd), the final acceptor in the electron transport chain, distributes electrons to several Fd-dependent enzymes including Fd-thioredoxin reductase (FTR). A cascade from Fd to FTR further reduces thioredoxin (Trx), which tunes the activity of target metabolic enzymes eventually in a light-dependent manner) [Juniar 2020]
Localisation in Arabidopsis thaliana: chloroplast [Yoshida 2017, Wang 2014, Cejudo 2021, Juniar 2020]
Source tissue in Arabidopsis thaliana: leaf [Wang 2014, Cejudo 2021, Juniar 2020]
Subunits in Arabidopsis thaliana: heterodimer [Wang 2014]
Crystal structure in Arabidopsis thaliana: three purified electron transfer complexes of FTR and Trx isoforms. Crystals of FTR:Trx-y1, FTR:Trx-f2, and FTR:Trx-m2 are obtained by the hanging drop vapor diffusion method. Crystals of FTR:Trx-y1 are obtained from droplets comprising 0.001 ml of 10 mg/ml protein solution and 0.001 ml of reservoir solution containing 100 mM magnesium citric acid, pH 3.5, 5% v/v 2-propanol, and 5-9% w/v PEG 3350, at 20°C. Crystals of FTR:Trx-f2 are obtained from droplets comprising 0.001 ml of 10 mg/ml protein solution and 0.001 ml of reservoir solution containing 200 mM magnesium nitrate and 16-20% w/v PEG 3350, at 20°C. Crystals of FTR:Trx-m2 are obtained from droplets comprising 0.001 ml of 10 mg/ml protein solution and 0.001 ml of reservoir solution containing 100 mM sodium citrate, pH 6.2, and 18% w/v PEG 3350, at 4°C. Crystals of Trx-m1 are obtained by sitting-drop vapor diffusion method from droplets comprising 200 nl of 10 mg/ml protein solution and 200 nl of reservoir solution containing in 0.1 M HEPES-NaOH, pH 7.5, 10% v/v 2-propanol, and 20% w/v PEG 4000, at 20°C. X-ray diffraction structure determination analysis. The crystal structure of FTR:Trx-y1 is solved using the molecular replacement method at 1.59 A resolution without any ambiguity. The structure of the FTR:Trx-f2 complex is determined at 1.8 A resolution by molecular replacement using Synechosystis FTR and spinach Trx-f structure (PDB ID 2PU9) as a search model. Crystals of the FTR:Trx-m2 complex comprise 7 complexes in the asymmetric unit with a high solvent content of 71.9%, giving a resolution of 2.4 A. Structure modeling [Juniar 2020]
Cloning in Arabidopsis thaliana: expressed in Escherichia coli BL21(DE3) cells [Yoshida 2017]
Purification in Arabidopsis thaliana: DEAE-Toyopearl 650M column chromatography, butyl-Toyopearl 650 M column chromatography, and Superdex 75 gel filtration [Yoshida 2017]
Names used in Arabidopsis thaliana: FTR [Yoshida 2017, Wang 2014, Cejudo 2021, Juniar 2020]; Fd:TRX reductase [Wang 2014]; FDX-dependent TRX reductase [Cejudo 2021]; Fd-thioredoxin reductase [Juniar 2020]; ferredoxin-thioredoxin reductase [Juniar 2020]

Protein in Gloeobacter violaceus: glr0719 (Q7NMP6) [Buey 2021]
Reaction and mechanism in Gloeobacter violaceus: 2 reduced ferredoxin + thioredoxin disulfide = 2 oxidized ferredoxin + thioredoxin + 2 H+ (reaction mechanism, overview) [Buey 2021]
Natural substrates and products in Gloeobacter violaceus: 2 reduced ferredoxin + thioredoxin disulfide -> 2 oxidized ferredoxin + thioredoxin + 2 H+ [Buey 2021]
Substrates and products in Gloeobacter violaceus: reduced ferredoxin (Fdx) is the electron donor for the DTR enzyme from cyanobacterium Gloeobacter violaceus (GvDTR) [Buey 2021]
Cofactors in Gloeobacter violaceus: FAD (in each monomer, two conserved Rossmann-type modules form the FAD-binding. The pi-stacking interaction between the side chain of the conserved tryptophan at the C-terminal tail of a monomer and the isoalloxazine ring of the FAD of an adjacent monomer at its re-face. This interaction seems to protect the flavin from the solvent, a distinctive feature of the GvDTR enzyme not found in other flavin thioredoxin reductases. The C-terminal extension stabilizes the semiquinone state of the flavin) [Buey 2021]; Ferredoxin (Fdx, iron-sulfur ferredoxin, enzyme-Fdx interaction analysis, overview. Investigation of GvDTR and GvFdx1 or GvFdx2 as functional redox partners by analyzing the reduction of photosynthetic m-type thioredoxin (Trxm) in a mixture containing NADPH, the redox pair Anabaena ferredoxin-NADP+ reductase (AnFNR)/GvFdx1 or AnFNR/GvFdx2, GvDTR, and Gloeobacter Trx-m (GvTrxm). The redox state of GvTrx-m is examined with the thiol-specific reagent 4-acetamido-40-maleimidyldistilbene-2,2'-disulfonic acid (AMS), separating the reduced and oxidized proteins with nonreducing SDS-PAG.Only GvFdx1 with the complete reactants significantly increases the reduced/oxidized ratio of GvTrx-m, prompting the conclusion that GvFFTR interacts with GvFdx1 but not with GvFdx2, which has a unique C-terminal extension. GvFdx1 is a functional electron-delivering partner for GvDTR. GvFdx1 binding to GvDTR is strictly dependent on the presence of the enzyme's C-terminal tail. GvFdx1 (petF, gvip492) and GvFdx2 (gvip440) are recombinantly expressed as N-terminally His8-tagged proteins, with a TEV cleavage site preceding the Fdx sequence, in Escherichia coli Rosetta (DE3) pLys cells) [Buey 2021]
Function in Gloeobacter violaceus: evolution (some cyanobacteria, such as the thylakoid-less Gloeobacter and the ocean-dwelling green oxyphotobacterium Prochlorococcus, lack thioredoxin reductase flavoenzyme (NTR) and (Fdx)-dependent thioredoxin reductase (FTR) but contain a thioredoxin reductase flavoenzyme (formerly tentatively called deeply-rooted thioredoxin reductase or DTR), whose electron donor is Fdx. This cyanobacterial enzyme belongs to the Fdx flavin-thioredoxin reductase (FFTR) family, originally described in the anaerobic bacterium Clostridium pasteurianum. Accordingly, the enzyme hitherto termed DTR is renamed FFTR. The FFTR is spread within the cyanobacteria phylum. By substituting for FTR, it connects the reduction of target proteins to photosynthesis. FFTR acquisition constitutes a mechanism of evolutionary adaptation in marine phytoplankton such as Prochlorococcus that live in low-iron environments. Cyanobacterial Fdx-dependent thioredoxin reductases might have diverged early in the evolution into flavo- or metalloenzymes) [Buey 2021]; malfunction (deletion of the C-terminal tail does not significantly affect structure and both GvDTR and GvDTR_DELTAtail proteins are properly folded. The mutant enzyme is able to reduce Trx when a non-physiological electron donor (dithionite) is used) [Buey 2021]; crystallographic structure of the transient complex between the plant-type Fdx1 and the thioredoxin reductase flavoenzyme from Gloeobacter violaceus. A unique feature of GvDTR is the presence of a C-terminal tail with a conserved aromatic amino acid that stacks onto the isoalloxazine ring of the FAD of the adjacent monomer. GvFdx1 binding to GvDTR is strictly dependent on the presence of the enzyme's C-terminal tail. Conformations adopted by GvDTR during its catalytic cycle, detailed overview [Buey 2021]; physiological function (thioredoxin reductases control the redox state of thioredoxins (Trxs), ubiquitous proteins that regulate a spectrum of enzymes by dithiol-disulfide exchange reactions. In most organisms, Trx is reduced by NADPH via a thioredoxin reductase flavoenzyme (NTR), but in oxygenic photosynthetic organisms, this function can also be performed by an iron-sulfur ferredoxin (Fdx)-dependent thioredoxin reductase (FTR) that links light to metabolic regulation. The FFTR/Trx system of Gloeobacter is able to reduce CP12, a small protein functional in the regulation of two enzymes of the Calvin-Benson cycle in oxygenic photosynthetic organisms-phosphoribulokinase and glyceraldehyde-3-phosphate dehydrogenase (GAPDH). FFTR can substitute for FTR in light-linked redox regulation in Gloeobacter) [Buey 2021]
Variants in Gloeobacter violaceus: deletion of the C-terminal tail in GvDTR abolishing enzyme activity [Buey 2021]
Subunits in Gloeobacter violaceus: homodimer (GvDTR is a homodimer with each monomer composed of two conserved Rossmann-type modules that form the FAD-binding and redox-active disulfide domains) [Buey 2021]
pH optimum in Gloeobacter violaceus: 7.6 (assay at) [Buey 2021]
Temperature optimum in Gloeobacter violaceus: 22 °C (assay at room temperature) [Buey 2021]
Crystal structure in Gloeobacter violaceus: purified transient complex between Fdx and GvDTR, 1.5fold molar excess of GvFdx1 over GvDTR, vapor diffusion method, mixing of protein in 10 mM Tris-HCl, pH 8.0, with an equal volume of mother liquor consisting of 40% v/v PEG 300, 100 mM sodium cacodylate-HCl, pH 6.5, and 200 mM sodium acetate, at 20°C, X-ray diffraction structure determination and analysis at 2.23-2.90 A resolution, molecular replacement using the crystal structures of GvDTR (PDB ID 5J60) and Fdx1 from Synechocystis (PDB ID 1OFF) as templates [Buey 2021]
Cloning in Gloeobacter violaceus: gene glr0719, recombinant enzyme expression [Buey 2021]
Names used in Gloeobacter violaceus: Fdx flavin-thioredoxin reductase [Buey 2021]; Fdx-dependent thioredoxin reductase [Buey 2021]; ferredoxin-dependent thioredoxin reductase [Buey 2021]; FFTR [Buey 2021]; FTR [Buey 2021]; glr0719 [Buey 2021]; GvDTR [Buey 2021]; iron-sulfur ferredoxin-dependent thioredoxin reductase [Buey 2021]

References:
[Droux 1987] Droux, M.; Miginiac-Maslow, M.; Jacquot, J.P.; Gadal, P.; Crawford, N.A.; Kosower, N.S.; Buchanan, B.B. Ferredoxin-thioredoxin reductase: a catalytically active dithiol group links photoreduced ferredoxin to thioredoxin functional in photosynthetic enzyme regulation (1987), Arch. Biochem. Biophys., 256, 372-380.
[Staples 1996] Staples, C.R.; Ameyibor, E.; Fu, W.; Gardet-Salvi, L.; Stritt-Etter, A.-L.; Schuermann, P.; Knaff, D.B.; Johnson, M.K. The nature and properties of the iron-sulfur center in spinach ferredoxin:thioredoxin reductase: A new biological role for iron-sulfur clusters (1996), Biochemistry, 35, 11425-11434.
[Staples 1998] Staples, C.R.; Gaymard, E.; Stritt-Etter, A.L.; Telser, J.; Hoffman, B.M.; Schurmann, P.; Knaff, D.B.; Johnson, M.K. Role of the [Fe4S4] cluster in mediating disulfide reduction in spinach ferredoxin:thioredoxin reductase (1998), Biochemistry, 37, 4612-4620.
[Salamon 1995] Salamon, Z.; Tollin, G.; Hirasawa, M.; Gardet-Salvi, L.; Stritt-Etter, A.-L.; Knaff, D.B.; Schuermann, P. The oxidation-reduction properties of spinach thioredoxins f and m and of ferredoxin:thioredoxin reductase (1995), Biochim. Biophys. Acta, 1230, 114-118.
[Hirasawa 1988] Hirasawa, M.; Droux, M.; Gray, K.A.; Boyer, J.M.; Davis, D.J.; Buchanan, B.B.; Knaff, D.B. Ferredoxin-thioredoxin reductase: properties of its complex with ferredoxin. III (1988), Biochim. Biophys. Acta, 935, 1-8.
[Iwadate 1994] Iwadate, H.; Yano, K.; Kamo, M.; Gardet-Salvi, L.; Schurmann, P.; Tsugita, A. Amino acid sequence of spinach ferredoxin:thioredoxin reductase variable subunit (1994), Eur. J. Biochem., 223, 465-471.
[Chow 1995] Chow, L.P.; Iwadate, H.; Yano, K.; Kamo, M.; Tsugita, A.; Gardet-Salvi, L.; Stritt-Etter, A.L.; Schurmann, P. Amino acid sequence of spinach ferredoxin:thioredoxin reductase catalytic subunit and identification of thiol groups constituting a redox-active disulfide and a [4Fe-4S] cluster (1995), Eur. J. Biochem., 231, 149-156.
[Manieri 2003] Manieri, W.; Franchini, L.; Raeber, L.; Dai, S.; Stritt-Etter, A.L.; Schurmann, P. N-terminal truncation of the variable subunit stabilizes spinach ferredoxin:thioredoxin reductase (2003), FEBS Lett., 549, 167-170.
[Jameson 2003] Jameson, G.N.; Walters, E.M.; Manieri, W.; Schurmann, P.; Johnson, M.K.; Huynh, B.H. Spectroscopic evidence for site specific chemistry at a unique iron site of the [4Fe-4S] cluster in ferredoxin:thioredoxin reductase (2003), J. Am. Chem. Soc., 125, 1146-1147.
[Keryer 2004] Keryer, E.; Collin, V.; Lavergne, D.; Lemaire, S.; Issakidis-Bourguet, E. Characterization of Arabidopsis mutants for the variable subunit of ferredoxin:thioredoxin reductase (2004), Photosynth. Res., 79, 265-274.
[Gaymard 2000] Gaymard, E.; Franchini, L.; Manieri, W.; Stutz, E.; Schurmann, P. A dicistronic construct for the expression of functional spinach chloroplast ferredoxin:thioredoxin reductase in Escherichia coli (2000), Plant Sci., 158, 107-113.
[Yoshida 2017] Yoshida, K.; Hisabori, T. Distinct electron transfer from ferredoxin-thioredoxin reductase to multiple thioredoxin isoforms in chloroplasts (2017), Biochem. J., 474, 1347-1360 .
[Wang 2014] Wang, P.; Liu, J.; Liu, B.; Da, Q.; Feng, D.; Su, J.; Zhang, Y.; Wang, J.; Wang, H. Ferredoxin thioredoxin reductase is required for proper chloroplast development and is involved in the regulation of plastid gene expression in Arabidopsis thaliana (2014), Mol. Plant, 7, 1586-1590 .
[Okegawa 2016] Okegawa, Y.; Motohashi, K. Expression of spinach ferredoxin-thioredoxin reductase using tandem T7 promoters and application of the purified protein for invitro light-dependent thioredoxin-reduction system (2016), Protein Expr. Purif., 121, 46-51 .
[Buey 2021] Buey, R.M.; Fernandez-Justel, D.; Gonzalez-Holgado, G.; Martinez-Julvez, M.; Gonzalez-Lopez, A.; Velazquez-Campoy, A.; Medina, M.; Buchanan, B.B.; Balsera, M. Unexpected diversity of ferredoxin-dependent thioredoxin reductases in cyanobacteria (2021), Plant Physiol., 186, 285-296 .
[Cejudo 2021] Cejudo, F.J.; Gonzalez, M.C.; Perez-Ruiz, J.M. Redox regulation of chloroplast metabolism (2021), Plant Physiol., 186, 9-21 .
[Juniar 2020] Juniar, L.; Tanaka, H.; Yoshida, K.; Hisabori, T.; Kurisu, G. Structural basis for thioredoxin isoform-based fine-tuning of ferredoxin-thioredoxin reductase activity (2020), Protein Sci., 29, 2538-2545 .